2-Methyl-butanoyl-CoA + Acceptor = 2-Methylbut-2-enoyl-CoA + Reduced acceptor ( Valine,Leucine and Isoleucine degradation )

Organism: Homo sapiens
Source: INOH (Pathway Commons 12) MI0032813

Steps:

1. Oxidation/reduction
Reaction: 2-Methyl-butanoyl-CoA + Acceptor <=> Reduced acceptor + 2-Methylbut-2-enoyl-CoA
Compartment: cell
Catalysed by: FLJ12592 (ACAD11) | ACADM
Where:
  Reduced acceptor = hydrogen donor
  2-Methylbut-2-enoyl-CoA = 2-methylcrotonoyl-CoA
Follows, from another pathway: (S)-3-Hydroxy-2-methyl-butanoyl-CoA = 2-Methylbut-2-enoyl-CoA + H2O ( Valine,Leucine and Isoleucine degradation )

Participating genes (2): ACAD11, ACADM